Asbestos
Mus musculus, Comparative Toxicogenomics Database, MeSH D001194

Asbestos results in increased expression of protein:
- Ccl2, Csf3, Cxcl1, Cxcl2, Il4, Il5, Il6, Tnf (PMID 18795166)

Asbestos results in increased expression of mRNA:
- Fos, Fosl1, Jun (PMID 11280724)
- Tgfb1 (PMID 11394717)

Asbestos results in increased secretion of protein:
- Sod3 (PMID 21362472)

Interactions in context:
- BAP1 gene mutant form results in increased susceptibility to Asbestos (PMID 24928783)
- tetramethylthiourea inhibits the reaction [Asbestos results in increased expression of FOSL1 mRNA] (PMID 11280724)
- Asbestos results in increased phosphorylation of and results in increased activity of MAPK8 protein (PMID 11280724)
- NF2 gene mutant form results in increased susceptibility to Asbestos (PMID 16319530)
- PYCARD gene mutant form results in decreased susceptibility to Asbestos (PMID 26935421)
- SOD3 gene polymorphism affects the susceptibility to Asbestos (PMID 21362472)
- SOD3 gene polymorphism promotes the reaction [Asbestos results in increased secretion of SOD3 protein] (PMID 21362472, 21362472)
- SOD3 protein affects the susceptibility to Asbestos (PMID 16458190)
- TNF protein promotes the reaction [Asbestos results in increased expression of TGFB1] (PMID 11394717)
- TRP53 gene mutant form results in increased susceptibility to Asbestos (PMID 15136429)

Effects on cell and tissue processes:
- [SOD3 protein affects the susceptibility to Asbestos] which affects detection of oxidative stress, in Lung (PMID 16458190)
- Asbestos results in increased fibroblast proliferation, in Lung (PMID 10079263)
- Asbestos results in increased leukocyte chemotaxis involved in inflammatory response, in Lung (PMID 21362472)
- SOD3 gene polymorphism inhibits the reaction [Asbestos results in increased leukocyte chemotaxis involved in inflammatory response], in Lung (PMID 21362472)
- Asbestos affects nucleus organization, in RAW 264.7 Cells (PMID 31178942)
- Asbestos results in increased positive regulation of neutrophil extravasation, in Lung (PMID 21362472)
- SOD3 gene polymorphism inhibits the reaction [Asbestos results in increased positive regulation of neutrophil extravasation], in Lung (PMID 21362472)
- [SOD3 protein affects the susceptibility to Asbestos] which affects protein modification process, in Lung (PMID 16458190)
